suvecaltamide
Type: synthetic organic

Targets:
- Cav3.1 [CACNA1G] (channel blocker, inhibition; pIC50 8.9; human; PMID 27579577)
- Cav3.2 [CACNA1H] (channel blocker, inhibition; pIC50 8.1; human; PMID 27579577)
- Cav3.3 [CACNA1I] (channel blocker, inhibition; pIC50 8.8; human; PMID 27579577)